esterified suberin biosynthesis

Organisms with evidence: Arabidopsis thaliana
Source: MetaCyc

Identifier: PWY-7120
Pathway class: Metabolic Clusters; Plant Cell Structures
Linked pathways: 16-hydroxypalmitate -> suberin monomers biosynthesis
Expected taxonomic range: Tracheophyta

Steps:
1. feruloyl-CoA + 16-hydroxypalmitate => coenzyme A + 16-feruloyloxypalmitate (EC 2.3.1.188; RXN-10749)
   enzyme: 16-hydroxypalmitate O-feruloyl transferase, gene not recorded
   enzyme: ω-hydroxypalmitate O-feruloyl transferase, gene not recorded
   enzyme: omega-hydroxypalmitate O-feruloyl transferase, gene not recorded; activated by Ca2+; inhibited by Zn2+, Mn2+, Mg2+, Ba2+, Cu2+, Ni2+
   enzyme: omega-hydroxypalmitate O-feruloyl transferase [Arabidopsis thaliana], encoded by AT3G48720; located in cytosol
   enzyme: omega-hydroxypalmitate O-feruloyl transferase [Arabidopsis thaliana], encoded by AT5G41040

Genes (2): AT3G48720, AT5G41040
